Transcription factor: AP1 (Jun proto-oncogene, AP-1 transcription factor subunit) (part 1 of 2)
Species: Homo sapiens
Database: CollecTRI
Content: signed transcription factor to target gene interactions collected from curated and text-mined resources

Activated targets (219):
- AFP: ExTRI, GEREDB, NTNU curated; PMID 1708774
- AGT: ExTRI, NTNU curated; PMID 18309110, 19211927, 19220857
- AKR1B10: ExTRI, NTNU curated; PMID 19236911, 22329800
- AREG: ExTRI, NTNU curated; PMID 20308529, 22570239
- BBC3: ExTRI, NTNU curated; PMID 19638343, 20430872
- BCL2: ExTRI, GEREDB, NTNU curated; PMID 12682913, 14623928, 15994927, 17262823, 19079363, 19335069
- BCL2A1: ExTRI, TFactS; PMID 12665576
- BCL2L1: ExTRI, NTNU curated, TRRUST; PMID 11278399, 11332715, 15789036, 16911523
- BMP2: ExTRI, GEREDB; PMID 18495116, 19009553
- BMP4 (bone morphogenetic protein 4): ExTRI, GEREDB; PMID 11044605, 21898398
- BRCA1: ExTRI, NTNU curated, TRRUST; PMID 16229810, 16489025, 17434164, 18377656, 23339184, 9032395
- C5: ExTRI, NTNU curated; PMID 18187666
- CALCB: ExTRI, NTNU curated; PMID 17481780
- CASP14: ExTRI, NTNU curated; PMID 18424262
- CCK: ExTRI, GEREDB, NTNU curated, TFactS, TRRUST; PMID 1360635, 20226774, 7693011, 9271352
- CCL15: CytReg, ExTRI; PMID 16364464
- CCL2: CytReg, DoRothEA-A, ExTRI, GEREDB, TRRUST; PMID 10644332, 10844599, 12183528, 12787135, 14500291, 14752027, 16206198, 17424890, 18024959, 18042260, 18443042, 18795166 and 13 more
- CCL5: CytReg, DoRothEA-A, ExTRI, GEREDB, HTRI, NTNU curated, TFactS, TRRUST; PMID 10075858, 10080530, 10435109, 10760799, 11413310, 12794161, 19828633, 26096887, 7513046
- CCL7: CytReg, ExTRI; PMID 19299558, 7594502
- CCN1: ExTRI, NTNU curated; PMID 12939282, 21029732
- CCNA2 (cyclin A2): ExTRI, NTNU curated; PMID 12121977, 15574764, 15737994, 17182846, 17347653, 20531301, 21029732, 21069729, 23385061, 9486962, 9511728
- CCND1: DoRothEA-A, ExTRI, GEREDB, HTRI, NTNU curated, TFactS, TRRUST; PMID 10066798, 10500157, 10567390, 10790372, 11402335, 11410592, 11432833, 11745411, 12794082, 14672732, 15143165, 15282324 and 31 more
- CCR4: ExTRI, NTNU curated, TRRUST; PMID 18071306, 22493372
- CD14: ExTRI, GEREDB; PMID 18180316, 18974019
- CD40LG: DoRothEA-A, ExTRI, HTRI, TFactS, TRRUST; PMID 10908570, 11160303, 8631992
- CD44: ExTRI, GEREDB, NTNU curated; PMID 10657993, 15923644, 16670309
- CD69: ExTRI, GEREDB; PMID 16670309, 9580241
- CD82: ExTRI, GEREDB, TFactS, TRRUST; PMID 10913345, 15580298
- CDKN2A: DoRothEA-A, ExTRI, GEREDB, HTRI, NTNU curated, TRRUST; PMID 10856241, 15688012, 16966326, 17370299, 19340300, 21555589, 8622894
- CDX2: ExTRI, NTNU curated; PMID 20351696, 24953186, 9926923
- CFI: ExTRI, SIGNOR; PMID 10630630
- CLDN2: ExTRI, NTNU curated; PMID 22546605
- CLU: DoRothEA-A, ExTRI, HTRI, NTNU curated, TRRUST; PMID 10215617, 10406964, 15313936, 21995960, 9334243
- COL1A2: ExTRI, GEREDB; PMID 7876214, 8621730
- CP (ceruloplasmin): ExTRI, NTNU curated; PMID 14996741
- CR2: ExTRI, TFactS; PMID 11342636
- CRABP1: ExTRI, NTNU curated; PMID 7556883
- CREB1: ExTRI, GEREDB; PMID 17434604, 17905638, 20226774, 7759501
- CREM: ExTRI, TRRUST; PMID 14523996, 21757709
- CSF2 (colony stimulating factor 2): CytReg, DoRothEA-A, ExTRI, GEREDB, NTNU curated, TFactS, TRRUST; PMID 11509589, 12432566, 12760745, 15826950, 15840658, 1900839, 19890352, 7478534, 8135780, 8289796, 8524292, 8896414 and 3 more
- CTNNB1: ExTRI, NTNU curated, TFactS; PMID 14706452
- CTSK: ExTRI, GEREDB, NTNU curated; PMID 14993931, 17897792
- CXCL16: CytReg, ExTRI, GEREDB; PMID 15890643
- CXCL2: CytReg, ExTRI, GEREDB, NTNU curated; PMID 12914794, 14597166, 15666090, 18452653, 19299558
- CXCL8 (C-X-C motif chemokine ligand 8): CytReg, DoRothEA-A, ExTRI, HTRI, NTNU curated, TFactS, TRRUST; PMID 10080530, 10425270, 10582705, 10817569, 10969814, 11080497, 11096460, 11112434, 11120852, 11390611, 11399048, 11410524 and 73 more
- CYP11A1: ExTRI, GEREDB, TRRUST; PMID 11057754, 11325530, 17210646, 7629150
- CYP11B1 (cytochrome P450 family 11 subfamily B member 1): ExTRI, NTNU curated; PMID 7565753, 9746364
- CYP1A2: ExTRI, GEREDB, TRRUST; PMID 12135113
- CYP4B1: ExTRI, NTNU curated; PMID 15048876
- DBH: ExTRI, GEREDB, NTNU curated; PMID 10908602, 8597411, 9727025
- DDIT3 (DNA damage inducible transcript 3): ExTRI, SIGNOR, TFactS, TRRUST; PMID 10697568, 10748108, 12069855, 19299913, 20188076, 20654631, 22622069
- DEFB4B: ExTRI, NTNU curated; PMID 16417227, 18190603
- DIO3: ExTRI, NTNU curated; PMID 12943987
- DNAJB4: ExTRI, HTRI, NTNU curated; PMID 17510411
- DRD2: ExTRI, GEREDB; PMID 17434604, 9379490
- DUSP1: ExTRI, NTNU curated; PMID 19585511, 20702711
- EDN1: ExTRI, NTNU curated, TFactS, TRRUST; PMID 11097113, 11810204, 12208352, 12388107, 12764024, 15785094, 16357303, 16740983, 17324434, 18579320, 18954524, 1918021 and 7 more
- EGFR (epidermal growth factor receptor): ExTRI, NTNU curated, TRRUST; PMID 10803405
- EGR1: ExTRI, GEREDB; PMID 10399797, 11956220
- EPHX2: ExTRI, NTNU curated; PMID 17495027
- EPO: ExTRI, NTNU curated; PMID 10352021, 22138754
- ERCC1: ExTRI, NTNU curated; PMID 10228559, 16426580
- ERCC4: ExTRI, TRRUST; PMID 20976523
- ETS1: ExTRI, GEREDB, NTNU curated, TRRUST; PMID 1614856, 1945412, 8247540
- EZR: DoRothEA-A, ExTRI, GEREDB, HTRI, NTNU curated, TRRUST; PMID 19164283
- F2R: ExTRI, NTNU curated; PMID 21966428
- F3: ExTRI, GEREDB, NTNU curated, TRRUST; PMID 11057875, 14603525, 15201277, 15636197, 1744583, 19276240, 20671239, 23038262, 7547979, 7615158, 7876129, 8647847 and 3 more
- FASLG: CytReg, ExTRI, NTNU curated, TRRUST; PMID 10744679, 10811113, 11003676, 11397794, 12618758, 14563113, 15160330, 15546613, 18196534, 19670268, 9468493, 9660938 and 2 more
- FASN: ExTRI, NTNU curated; PMID 23135268
- FGF2: ExTRI, GEREDB, NTNU curated; PMID 11281649, 16148030, 23331079, 23485603, 9456251
- FGFBP1: ExTRI, NTNU curated, TRRUST; PMID 10753873, 10871606, 12670924
- FN1: ExTRI, GEREDB, NTNU curated; PMID 10325245, 10421838, 11052809, 11896591, 14611684, 21479385, 23744703, 24342046, 9756884
- FOS: DoRothEA-A, ExTRI, GEREDB, NTNU curated, TRRUST; PMID 10521486, 10858536, 12231642, 12392213, 12760745, 14561487, 15467742, 1648531, 1900040, 1944274, 2166830, 23393128 and 20 more
- FOSL1: DoRothEA-A, ExTRI, GEREDB, NTNU curated, SIGNOR, TRRUST; PMID 13679379, 15514944, 15806162, 17371847, 8446579, 9658402
- FSHB: ExTRI, NTNU curated, TFactS; PMID 18653705, 21292826, 21659477, 23178797, 23275456, 23770611, 9794452
- FTMT: ExTRI, NTNU curated; PMID 16007120, 17565989, 7651432
- GADD45A: DoRothEA-A, ExTRI, HTRI, TRRUST; PMID 17084916, 9032395
- GAST: ExTRI, NTNU curated, TFactS, TRRUST; PMID 12244038, 16139800, 21852362, 8997237, 9142914, 9520467
- GFAP (glial fibrillary acidic protein): ExTRI, GEREDB, NTNU curated; PMID 15861185, 16565071, 20946255, 24123203
- GJA1: ExTRI, NTNU curated, TRRUST; PMID 10421804, 14519646, 15618352, 16978907, 17895291, 19679555, 22669741, 8606973
- GNRHR: ExTRI, TFactS; PMID 12644302, 12947046
- GZMB (granzyme B): ExTRI, NTNU curated; PMID 12700414, 21326808, 2233710, 9857074
- HBEGF (heparin binding EGF like growth factor): ExTRI, GEREDB; PMID 10444406, 11053978, 12791271, 15761212
- HDC: ExTRI, GEREDB; PMID 9142914
- HGF: ExTRI, NTNU curated; PMID 10713700
- HMOX1: ExTRI, GEREDB, NTNU curated; PMID 10600159, 10893216, 15599843, 16025135, 17204476, 17277740, 18689604, 20486760, 20643109, 20833713, 2121513, 24755082 and 7 more
- ICAM1: ExTRI, GEREDB, NTNU curated; PMID 10425270, 11356008, 11788788, 12832416, 15322261, 20459645, 8871659, 9218873
- IFNB1: CytReg, ExTRI, NTNU curated, TRRUST; PMID 10848607, 17513785, 20048166, 22083261, 22417706, 22654113, 22879913, 8063804
- IFNG: CytReg, DoRothEA-A, ExTRI, HTRI, NTNU curated, TFactS, TRRUST; PMID 10975835, 11112784, 11801649, 11943142, 12626576, 12836278, 12842891, 1314139, 14734615, 15187132, 15522880, 16302211 and 13 more
- IGF1: DoRothEA-A, ExTRI, HTRI, NTNU curated; PMID 19103645, 19920132, 8206951, 8439327
- IGF2: ExTRI, TFactS; PMID 15047180, 8493103
- IGFBP4: ExTRI, NTNU curated; PMID 14767471
- IL10: CytReg, ExTRI; PMID 11272731, 15699140, 17237407, 20208006, 25567680, 28100679
- IL11: CytReg, ExTRI, NTNU curated; PMID 12929935, 15546613, 19665600, 20927330, 21931225, 23027619, 23549086, 7806493, 9488674
- IL12B: CytReg, ExTRI, GEREDB, TRRUST; PMID 11279072, 14688340, 15187114, 15270850, 19285436, 19893639, 20121399, 20221401, 25567680
- IL18: CytReg, ExTRI, TFactS; PMID 10975835
- IL1A: CytReg, DoRothEA-A, ExTRI, HTRI, NTNU curated, TRRUST; PMID 11410524, 19299558, 7806493, 8688489, 8884985, 8939459
- IL1B: CytReg, ExTRI, NTNU curated, TRRUST; PMID 10226077, 11028561, 11052809, 11052811, 11306276, 11788788, 12594282, 12759449, 12794825, 14686613, 15059791, 15273721 and 16 more
- IL1RN: CytReg, ExTRI; PMID 11933077
- IL2: CytReg, DoRothEA-A, ExTRI, GEREDB, HTRI, NTNU curated, TFactS, TRRUST; PMID 10700231, 10713703, 10716728, 10820377, 10878360, 11232329, 11254713, 11260070, 11359804, 11385624, 11435608, 11441089 and 71 more
- IL21 (interleukin 21): CytReg, ExTRI; PMID 19617351, 22983707
- IL23A: CytReg, ExTRI, TRRUST; PMID 17569750, 19592489, 21987655, 22904313
- IL24: CytReg, ExTRI, TRRUST; PMID 10942517, 21357535
- IL27: CytReg, ExTRI, NTNU curated; PMID 21482740
- IL2RA: ExTRI, GEREDB, TFactS; PMID 16670309, 7889400
- IL3: CytReg, ExTRI, TFactS, TRRUST; PMID 1571552, 7642615, 8228815, 8454603, 8704203
- IL4: CytReg, ExTRI, SIGNOR, TFactS, TRRUST; PMID 10772943, 10779330, 11222507, 11342636, 12207324, 12594266, 12905482, 15048722, 15546613, 16108819, 16169028, 16284246 and 12 more
- IL5: CytReg, DoRothEA-A, ExTRI, GEREDB, TFactS, TRRUST; PMID 10224353, 10491186, 11509003, 11579103, 12452838, 15271374, 15826950, 16373364, 17687519, 17845581, 25861992, 7592673 and 2 more
- IL6 (interleukin 6): CytReg, ExTRI, GEREDB, NTNU curated, TFactS, TRRUST; PMID 10037779, 10405202, 10542237, 11028561, 11098847, 11120852, 11337499, 11781250, 11886848, 12039983, 12131369, 12626566 and 30 more
- IL7R: ExTRI, GEREDB, NTNU curated; PMID 17442952
- ITGA5: ExTRI, GEREDB, TFactS; PMID 17384273, 21343398
- ITGAX (integrin subunit alpha X): DoRothEA-A, ExTRI, GEREDB, HTRI, NTNU curated, TFactS, TRRUST; PMID 12576324, 22990073, 7678251, 8621914, 8649405, 8649434, 9250811
- IVL: DoRothEA-A, ExTRI, GEREDB, HTRI, NTNU curated, TFactS, TRRUST; PMID 10816578, 11254751, 15025563, 15037572, 15586248, 15790882, 16374477, 17205062, 17882273, 20006635, 21966511, 22649503 and 3 more
- JUN: ExTRI, NTNU curated, TRRUST; PMID 10022869, 10037172, 10208431, 10366004, 11281649, 11736649, 12052888, 12209312, 12400010, 12903123, 12944913, 12972619 and 37 more
- KLK6: ExTRI, NTNU curated; PMID 9495317
- KRT16: ExTRI, SIGNOR, TRRUST; PMID 12954631, 16214953
- LAMB1: ExTRI, NTNU curated; PMID 8645318
- LAMC2: ExTRI, NTNU curated; PMID 10749670
- MAPK8: ExTRI, TRRUST; PMID 10070035, 10075858, 10733585, 10770493, 11204428, 11208715, 11741294, 12586756, 12600818, 12667961, 16397260, 16914544 and 13 more
- MAT2A: ExTRI, TRRUST; PMID 14530285, 18045590, 21406062
- MCL1: ExTRI, NTNU curated; PMID 20472895
- MDM2: ExTRI, GEREDB, TFactS, TRRUST; PMID 10348347, 17166846, 18071306, 22493372
- MGMT (O-6-methylguanine-DNA methyltransferase): ExTRI, NTNU curated, TRRUST; PMID 10942771, 9731508
- MIR206: ExTRI, GEREDB, NTNU curated; PMID 19721712
- MMP1: DoRothEA-A, ExTRI, GEREDB, HTRI, NTNU curated, TFactS, TRRUST; PMID 10206959, 10618718, 10913304, 10995748, 11535608, 11997078, 12430174, 12525489, 12538496, 12871225, 14519134, 15075337 and 34 more
- MMP11: ExTRI, NTNU curated; PMID 11978551
- MMP12: DoRothEA-A, ExTRI, HTRI, NTNU curated, TRRUST; PMID 10807873, 11444842, 12622720, 15702969, 22652451
- MMP13: DoRothEA-A, ExTRI, GEREDB, NTNU curated, Pavlidis2021, SIGNOR, TFactS, TRRUST; PMID 10779518, 10830307, 10891395, 10911363, 11274169, 11641401, 11689447, 11691923, 11852231, 12032154, 12460732, 14575638 and 20 more
- MMP2: ExTRI, GEREDB, HTRI, NTNU curated, TRRUST; PMID 11414701, 14767528, 15777790, 15994927, 16000878, 16699069, 17079470, 17116726, 17258390, 18288638, 19268464, 19289495 and 4 more
- MMP26: ExTRI, TFactS; PMID 15006646
- MMP3: ExTRI, GEREDB, NTNU curated, TRRUST; PMID 1429874, 14755151, 15688379, 15777790, 18072934, 20609072, 23608488, 23707809, 8921230, 9334186
- MMP7: ExTRI, NTNU curated, TFactS, TRRUST; PMID 11158322, 11774399, 12851697, 12958188, 16494848, 18600430, 1899216, 19426720, 22076613
- MMP9: DoRothEA-A, ExTRI, GEREDB, NTNU curated, TFactS, TRRUST; PMID 10364303, 10817568, 10935492, 11060311, 11429784, 11498285, 11774399, 12032150, 12566242, 12618764, 14643899, 14984207 and 59 more
- MSH2: ExTRI, NTNU curated; PMID 14500826
- MSR1: ExTRI, TRRUST; PMID 18922854, 8114743, 9743233
- MT2A: ExTRI, TFactS; PMID 7640344
- MUC5AC: ExTRI, NTNU curated; PMID 16773182, 19956440
- MYC: ExTRI, GEREDB, NTNU curated, Pavlidis2021, TRRUST; PMID 11939505, 14523011, 1696944, 20410304, 2139817, 21607323, 21835891, 2463066, 2498162, 7654239, 8276360, 8490168 and 1 more
- NFATC4: ExTRI, NTNU curated; PMID 17108007
- NGF: ExTRI, NTNU curated, TRRUST; PMID 10646503, 11905996, 19912794, 2111020, 8717334, 9724805
- NOS3: ExTRI, GEREDB, NTNU curated, TRRUST; PMID 11382920, 16453281, 17919072, 17933457, 18556800, 20371606
- NOTCH4: ExTRI, NTNU curated; PMID 17220278, 21679465, 23917222
- NOX1: ExTRI, GEREDB, NTNU curated; PMID 18638447
- NPY: DoRothEA-A, ExTRI, GEREDB, NTNU curated, TRRUST; PMID 10854907, 12760745, 15157984, 17081520, 8036020, 8123590, 9572272
- NQO1 (NAD(P)H quinone dehydrogenase 1): DoRothEA-A, ExTRI, GEREDB, HTRI, NTNU curated, TFactS, TRRUST; PMID 11035254, 12818361, 8004128, 8065332, 8375015, 8962164, 9058597
- NR4A1: ExTRI, GEREDB, NTNU curated; PMID 10567637, 10772826, 11719525, 16264271, 18163434, 19751824, 20847229, 7969116, 8713950
- NTS (neurotensin): ExTRI, GEREDB, TRRUST; PMID 11093935, 7476995, 7675173, 7791794, 7804603, 7914659, 8182549, 9288121
- ODC1: ExTRI, GEREDB; PMID 12054494, 8101634
- OPRM1: ExTRI, NTNU curated, TRRUST; PMID 11901219, 18463202, 18523482
- OSM: ExTRI, NTNU curated; PMID 18187666
- OXTR: ExTRI, NTNU curated, TRRUST; PMID 10218980, 15494465, 16569740
- PAK3: ExTRI, NTNU curated; PMID 23818969
- PCNA (proliferating cell nuclear antigen): ExTRI, GEREDB; PMID 11514621, 12485898, 15378019, 17872495, 19940138
- PDYN: ExTRI, GEREDB; PMID 7568884, 7777163, 9037530, 9089206, 9116798, 9473689
- PENK: DoRothEA-A, ExTRI, GEREDB, NTNU curated, TRRUST; PMID 1491720, 1719551, 1828294, 2512642, 7477937, 7568884, 7894225, 7935470, 8007991, 8346209, 8381898, 8632147 and 2 more
- PLAT: ExTRI, NTNU curated, TRRUST; PMID 18982462, 1963081, 9851700
- PLAU: ExTRI, GEREDB, NTNU curated, TRRUST; PMID 10454570, 10688648, 10727433, 11115541, 11774399, 1330539, 15180498, 15558021, 20467333, 21567400, 23978400, 7760840 and 8 more
- PLAUR: DoRothEA-A, ExTRI, HTRI, NTNU curated, TFactS, TRRUST; PMID 10471035, 11234878, 11313929, 15040011, 15180498, 15963460, 16361535, 16893520, 17510314, 19020743, 19088796, 20736951 and 4 more
- POMC: ExTRI, NTNU curated, TFactS; PMID 1331087, 1663213, 16921546, 17400813, 21586695, 7894465, 8592520, 8793851, 9434205
- PPARD: DoRothEA-A, ExTRI, HTRI, NTNU curated, TRRUST; PMID 15470497, 18625220, 21496113, 23832539
- PRDX1: ExTRI, NTNU curated; PMID 12960165
- PRL: ExTRI, GEREDB, NTNU curated, TFactS; PMID 10770493, 11266513, 11266514, 15231872, 17240357, 7796933, 8114693, 8663380, 9178758, 9278255, 9717847
- PTGS2: DoRothEA-A, ExTRI, GEREDB, HTRI, NTNU curated, TFactS, TRRUST; PMID 10809726, 10842315, 11092885, 11278336, 11901151, 11980644, 12016158, 12057991, 15525691, 15569856, 15772294, 15833882 and 23 more
- PTHLH: ExTRI, GEREDB, NTNU curated; PMID 8427983
- PTN: ExTRI, TRRUST; PMID 16199533, 19058221, 19331172, 19577542
- PTPRO: ExTRI, NTNU curated; PMID 19095770, 22001392
- RASGRF1: ExTRI, NTNU curated; PMID 15798216
- RASSF10: ExTRI, NTNU curated; PMID 23552700
- RB1: ExTRI, NTNU curated; PMID 7872673, 8476221
- REG3A: ExTRI, NTNU curated; PMID 16522740
- RELB: ExTRI, NTNU curated, TRRUST; PMID 15596805, 17446175
- RHOB (ras homolog family member B): ExTRI, TRRUST; PMID 11741970, 21565167
- S100A2: ExTRI, NTNU curated; PMID 22747445
- SAT1: ExTRI, HTRI, NTNU curated; PMID 12713736, 20460526
- SELE: ExTRI, NTNU curated; PMID 12408953, 18761727, 9103451, 9317150
- SERPINB2: ExTRI, NTNU curated; PMID 22334683, 9037208
- SERPINE1 (serpin family E member 1): ExTRI, NTNU curated; PMID 10591684, 11223948, 11440364, 12390531, 12905745, 14592829, 15069077, 16105028, 17890327, 19088796, 19288028, 19887897 and 5 more
- SERPINF2: ExTRI, TFactS; PMID 10919358
- SLC10A2: ExTRI, GEREDB, NTNU curated, TRRUST; PMID 11509565, 12454857, 16890608, 24309182
- SLC38A1: ExTRI, NTNU curated; PMID 17323379
- SLC8A1: ExTRI, NTNU curated; PMID 19945464
- SMAD7: ExTRI, NTNU curated, TFactS, TRRUST; PMID 10843994, 15579469
- SNCG: ExTRI, NTNU curated; PMID 10412766, 11526506, 12072430, 16989287
- SOCS3: ExTRI, NTNU curated; PMID 17609438, 18571793
- SOD2: ExTRI, TFactS, TRRUST; PMID 15330761, 18779124, 9393747, 9837861
- SP1: ExTRI, GEREDB; PMID 11956220, 18472212, 20418387
- SP3: ExTRI, TFactS; PMID 18342022
- SPATA12: ExTRI, NTNU curated; PMID 22981541
- SPP1 (secreted phosphoprotein 1): ExTRI, NTNU curated, TFactS; PMID 12200434, 12815619, 12970113, 14985105, 15557322, 15790955, 16491116, 17360982, 17363560, 17413042, 20339243, 20427276 and 8 more
- SPRR1B: ExTRI, NTNU curated, TRRUST; PMID 10918063, 11313996, 11792626, 12682075
- SRC: ExTRI, GEREDB; PMID 17510314, 18216279
- STAT3: ExTRI, NTNU curated; PMID 22586032
- TCIRG1 (T cell immune regulator 1, ATPase H+ transporting V0 subunit a3): ExTRI, NTNU curated; PMID 17419679
- TF: ExTRI, GEREDB, NTNU curated; PMID 10319327, 11057875, 14603525, 15636197, 20133705, 20671239, 2719931, 8835393, 9081693, 9585253
- TFF1: ExTRI, NTNU curated, TRRUST; PMID 12021387, 16452188, 16651411, 17317669
- TFPI2: ExTRI, TFactS; PMID 12446683
- TGFB1: CytReg, DoRothEA-A, ExTRI, NTNU curated, SIGNOR, TFactS, TRRUST; PMID 10708950, 10773759, 10843986, 10868915, 11053476, 11423983, 12379279, 12573136, 12794825, 12815054, 15047696, 15248184 and 27 more
- TGFBR2: ExTRI, TFactS; PMID 11741970, 12447993, 12841849
- TGM1 (transglutaminase 1): ExTRI, TFactS; PMID 10974538, 9424084
- TH: ExTRI, GEREDB, NTNU curated, TFactS; PMID 10842166, 10849669, 10908602, 11281649, 12181441, 12670703, 1352985, 1383560, 1687822, 18992715, 19060113, 19912882 and 9 more
- TIMP1: ExTRI, GEREDB, NTNU curated, TFactS, TRRUST; PMID 10051488, 10388555, 10497161, 11337499, 12525489, 1420363, 15485866, 15777790, 15860571, 15987715, 17133482, 2159816 and 5 more
- TNC: ExTRI, NTNU curated, TRRUST; PMID 21996678, 9154819
- TNF: CytReg, ExTRI, NTNU curated, TFactS, TRRUST; PMID 10224353, 10318823, 10338504, 10551799, 10565546, 10615065, 10688670, 10748079, 10754326, 10837498, 10913190, 10954918 and 45 more
- TNFAIP6: ExTRI, SIGNOR; PMID 7935377, 8454627
- TNFRSF1B: ExTRI, TRRUST; PMID 15798216, 9743209
- TNFRSF8: ExTRI, NTNU curated; PMID 12875982, 15920551, 17965727, 17973241
- TNFSF11 (TNF superfamily member 11): ExTRI, GEREDB; PMID 15358104, 19671684, 20671239
